Regulator: PNPLA6
Type: protein
Organism: Homo sapiens
Identifier: Q8IY17
Protein name: Patatin-like phospholipase domain-containing protein 6

Targets:
- PNPLA6 up-regulates the quantity of 2-(((R)-2,3-Dihydroxypropyl)phosphoryloxy)-N,N,N-trimethylethanaminium (small molecule) by chemical modification. PMID 25033069
- PNPLA6 down-regulates the quantity of Lysophosphatidylcholine (small molecule) by chemical modification. PMID 25033069